Pathway figure: Signaling cascades of TLR4 and TLR2 receptors
Paper: miRNA-Mediated Fine Regulation of TLR-Induced M1 Polarization. Noah Rumpel, et al. Cells. 2024 Apr;13(8). PMC11049089, F1
Candidate Homo sapiens genes, from OCR of the figure and alias matching: LY96, MYD88, IRAK4, IRAK1, TRAF6, LTA, RAC1, NOD2, NOD1, RIPK2, AKT1, IRF3, IRF5, FOS, JUN, TNF, SOCS1

Caption: Signaling cascades of TLR4 and TLR2 receptors. Bacteria express molecular structures on their cell surface that are specifically recognized by receptors of the Toll-like receptor (TLR) family. Gram-negative bacteria are characterized by the expression of lipopolysaccharide (LPS), which induces the TLR4 signaling cascade. In contrast, the TLR2 signaling cascade is typically induced by Gram-positive bacteria through the recognition of cell wall components such as lipoteichoic acid (LTA). In the case of Gram-negative stimulation of TLR4, signaling occurs via the adapter proteins MyD88 (MyD88-dependent cascade) and TRIF (MyD88-independent cascade). When Gram-positive bacteria stimulate TLR2, the Rac1-PI3K-Akt signaling pathway is activated in addition to the MyD88-dependent signaling cascade. AP-1 = activating protein-1, Akt1 = AKT serine-threonine protein kinase 1/protein kinase B, ERK = extracellular signal-regulated kinases, FOS = Fos proto-oncogene, IFN-β1 = interferon beta 1, IκB = NFκB inhibitor, IKK = IκB kinase, IL = interleukin, IRAK = interleukin 1 receptor associated kinase, IRF = interferon regulatory factor, JNK = c-Jun N-terminal kinase 1, JUN = Jun proto-oncogene, LY96 = lymphocyte antigen 96, MyD88 = myeloid differentiation primary response 88, NFκB = nuclear factor of kappa light polypeptide gene enhancer in B-cells, NOD = nucleotide binding oligomerization domain, p38 = mitogen-activated protein kinase 14, p50 = NFκB p50 subunit, p65 = NFκB p65 subunit, PI3K = phosphatidylinositol-4,5-bisphosphate 3-kinases, Rac1 = Rac family small GTPase 1, RIPK2 = receptor interacting serine/threonine kinase 2, SOCS1 = suppressor of cytokine signaling 1, TAB = TGF-beta activated kinase 1 binding protein, TAK1 = TGF-beta activated kinase 1, TLR = toll-like receptor, TNF-α = tumor necrosis factor-alpha, TRAF6 = TNF receptor associated factor 6, TRAM = TIR domain containing adaptor molecule 2, and TRIF = TIR domain containing adaptor molecule 1
